Precorrin 6B (cpd03760) in ModelSEED biochemistry

formula C44H49N4O16, charge -7, mass 889.0; SMILES C[C@@]1(CC(=O)[O-])C2=[NH+]C(=C1CCC(=O)[O-])C[C@]1(C)N=C(CC3=N[C@H]([C@H](CC(=O)[O-])[C@@]3(C)CCC(=O)[O-])[C@]3(C)N/C(=C\2)[C@@H](CCC(=O)[O-])[C@]3(C)CC(=O)[O-])C(CCC(=O)[O-])=C1CC(=O)[O-]; InChIKey KIAIWUYRVXWYAI-VFRONJJUSA-G

Synonyms: Precorrin 6Y; precorrin-6B; precorrin-6y

KEGG C06319; MetaCyc CPD-679; BiGG pre6b

Consumed in:
- 2 S-Adenosyl-L-methionine + Precorrin 6B <=> CO2 + 2 S-Adenosyl-homocysteine + 2 H+ + Precorrin 8 (rxn03491, EC 2.1.1.132)
- NADP + Precorrin 6B <=> NADPH + H+ + Precorrin 6A (rxn03492, EC 1.3.1.54)
- S-Adenosyl-L-methionine + Precorrin 6B <=> CO2 + S-Adenosyl-homocysteine + precorrin-7 (rxn47487)